SPINK2
Organism: Homo sapiens
Identifier: P20155
Protein name: Serine protease inhibitor Kazal-type 2

Regulation collected from pathway and interaction resources:
- AR (Androgen receptor) regulates transcription of SPINK2 [HTRIdb; PMID 20610535]

Intercellular roles and location: ecm, extracellular, intracellular, secreted, secreted peptidase inhibitor